A drug

[Properties]
- Formula: C26H34ClN3O4
- Exact mass: 487.2238
- Mol weight: 488.02

[Efficacy]
- Antineoplastic, histone methyltransferase inhibitor

[Targets]
- EZH

[Pathways of the targets]
- Lysine degradation (hsa00310)
- MicroRNAs in cancer (hsa05206)

The drug described above: Valemetostat (INN)
KEGG drug D11551

[Classification]
- Target-based classification of drugs > Enzymes > Transferases (EC2) > Methyltransferases > EZH

[Comment]
- Chemical structure group: DG03075
- Product (DG03075): D11662<JP>

[Cross-references]
- CAS: 1809336-39-7
- PubChem: 384585527
